Candidate Homo sapiens genes, from OCR of the figure and alias matching: GNA11, PRKCZ, PRKCE, PRKCQ, GNA15, STUB1, GNA14, CHUK, APOBEC3B, GNAQ, PLCD4, PLCB3, PRKCA, PRKCH, PRKCI, PRKCB, PLCB4, PRKD3, PRKCD, PLCD3, PRKCG, RELB, PLCG2, PLCB1, PLCE1, PLCD1, PLCG1, PLCZ1, PLCB2

Caption: Model for APOBEC3B upreglation by the PKC-NFκB pathway.PKCα activation by DAG or PMA leads to IKKα phosphorylation and proteasome-dependent cleavage of NFκB subunit p100 into the transcriptionally active p52 form. The non-canonical NFκB heterodimer containing p52 and RELB is then recruited to the APOBEC3B promoter to drive transcription. Red labels represent the small molecules and approaches used to interrogate this signal transduction pathway.
Paper: The PKC-NFκB Signaling Pathway Induces APOBEC3B Expression in Multiple Human Cancers. Brandon Leonard, et al. Cancer Res. ;75(21):4538-4547. PMC4631676, Figure 5
Pathway figure: APOBEC3B upreglation by the PKC-NFKB pathway.PKCA activation by DAG or PMA leads to IKKA phosphorylation and proteasome-dependent cleavage of NFKB subunit p100 into the transcriptionally active p52 form
